Pathway: L-proline biosynthesis
Organism: Aliarcobacter butzleri (strain RM4018) (Arcobacter butzleri)

Class: Amino-acid biosynthesis

Sub-pathway: L-glutamate 5-semialdehyde from L-glutamate
Step 2 of 2: Gamma-glutamyl phosphate reductase, gene proA (Abu_1757), UniProt A8EVN0, EC 1.2.1.41
  L-glutamate 5-semialdehyde + phosphate + NADP(+) = L-glutamyl 5-phosphate + NADPH + H(+) [RHEA:19541]
  Location: Cytoplasm
  Function: Catalyzes the NADPH-dependent reduction of L-glutamate 5-phosphate into L-glutamate 5-semialdehyde and phosphate. The product spontaneously undergoes cyclization to form 1-pyrroline-5-carboxylate.
  Evidence for the pathway: by sequence model
